PFN1
Organism: Homo sapiens

Complexes listed under this subunit:
- PFN1 x2 [PDB; PDB:4x25, PDB:1cjf, PDB:1cf0, PDB:1awi]
- RIAM-profilin complex: PFN1, APBB1IP [CORUM, Compleat; PMID 15469846]